Koduru2022 - Lactococcus lactis subsp. cremoris MG1363 (BioModels MODEL2210190011): Exchange
Organism: Lactococcus lactis
127 reactions.

1. biomass equation LLA specific (biomass)
   0.0064 Polysaccharide units Lactis specific + 0.00074 DNA composition lactis specific + 0.00015 Lipoteichoic acid n16 with 0 38 ala and 062 gal + 0.119 peptidoglycan + 0.004201 Protein for biomass lactis specific v3 + 0.00329 RNA biosynthesis lactis + 39.4 ATP + 0.000138 Cardiolipin lactis specific + 0.0002 Coenzyme_A + 9.6e-05 diglucosyl 1 2 diacylglycerol + 39.4 H2O + 1.3e-05 1 lysyl phosphatidyl glycerol lactis specific + 1.3e-05 monoglucosyl 1 2 diacylglycerol + 0.002 NAD+ + 6.1e-05 Phospatidylglycerol Lactis specific + 1e-05 5 6 7 8 Tetrahydrofolate + 1e-05 Thiamine_diphosphate + 0.0002 Undecaprenyl_diphosphate → 39.4 ADP + 39.4 H + 39.4 Phosphate  (cytosol)

Boundary reactions, unknownCompartment2, leaves the system: 2 Aminoethyl phosphonate; 2 hydroxy 3 methyl butanoate; 2 hydroxy 3 methyl pentanoate; L 2 hydroxyisocaproate; 2 methyl butanoic acid; 2_Methylbutanal; 2 methylpropanoic acid; 3 methylbutanoic acid; 3_methylbutanal; 4_Aminobutanoate; Acetate; Acetaldehyde; N Acetyl D galactosamine; N Acetyl D glucosamine; N Acetyl D mannosamine; (R)-Acetoin; 2_Oxoglutarate; D-Alanine; (R,R)-2,3-Butanediol; Benzaldehyde; cellobiose; Methanethiol; Choline; Citrate; CO2; Dihydroxyacetone; Diacetyl; Deoxyribose; Ethanol; Folate; Formate; D_Fructose; D_Galactose; Galactitol; Glycolaldehyde; D_Gluconate; Glycine_betaine; sn Glycerol 3 phosphate; Glycerol; Hypoxanthine; L_Lactate; Lactose; L_Malate; Maltose; D_Mannose; D_Methionine; D_Mannitol; NMN; O2; L_Ornithine; Phenylacetaldehyde; Phenylethyl_alcohol; Diphosphate; Putrescine; Pyruvate; D_Ribose; D-Sorbitol; D-Serine; Sulfate; Spermidine; Succinate; Sucrose; Trehalose; Uracil; Raffinose; xyloside; D-Glucosamine; Arabinose; D-Xylose; Chtn c; N-Acetylmuramate; Starch; Mannotriose (beta-1,4); Kestose (2 fru, 1 glc inulin-type fructo-oligosaccharide); octa; Decanoate (n-C10:0); Dodecanoate (n-C12:0); ttdca; Hexadecanoate (n-C16:0); Hexadecenoate (n-C16:1); ocdca; ocdcea.

Boundary reactions, unknownCompartment2, both ways: 4_Aminobenzoate; Adenine; Fe2; Fe3; D-Glucose; Guanine; H2O; Hydrogen_sulfide; H; Mn2; Ammonium; Orotate; Phosphate; Thymidine; Xanthine; Zinc; L_Alanine; L_Arginine; L_Asparagine; L_Aspartate; L_Cysteine; L_Glutamine; L_Glutamate; Glycine; L_Histidine; L_Isoleucine; Inosine; L_Leucine; L_Lysine; L_Methionine; L_Phenylalanine; L_Proline; L_Serine; L_Threonine; L_Tryptophan; L_Tyrosine; L_Valine; Nicotinate; (R)-Pantothenate; Riboflavin; Thiamin.

Boundary reactions, cytosol, leaves the system: 4,5-dihydroxy-2,3-pentanedione; X; arabinan complex (Mtb).